Panct2 (MGI:MGI:3643517)
GO-CAM causal activity model. Organism: Mus musculus.

Annotated activities:
- Panct2 acts causally upstream of or within stem cell population maintenance (acts on population of epiblast cell) [PMID 22327834]
- Panct2 has no recorded molecular function [GO_REF:0000015]
Other statements:
- Panct2 (located in nucleus (part of embryonic stem cell)) [PMID 22327834]